# ATP (part 2 of 3)
KEGG compound C00002

Reactions
  ATP + Protoporphyrin + Magnesium cation + H2O <=> ADP + Orthophosphate + Magnesium protoporphyrin + 2 H+ (R03877, EC 6.6.1.1)
  Glutaminyl-tRNA + L-Glutamate + Orthophosphate + ADP <=> L-Glutamyl-tRNA(Gln) + L-Glutamine + ATP + H2O (R03905, EC 6.3.5.7)
  ATP + beta-D-Fructose <=> ADP + beta-D-Fructose 6-phosphate (R03920, EC 2.7.1.1, 2.7.1.4)
  ATP + 4-Chlorobenzoate + CoA <=> AMP + Diphosphate + 4-Chlorobenzoyl-CoA (R03932, EC 6.2.1.33)
  ATP + Hypotaurocyamine <=> ADP + N-Phosphohypotaurocyamine (R03939, EC 2.7.3.6)
  ATP + O-Alkylglycerone <=> ADP + O-Alkylglycerone phosphate (R03944, EC 2.7.1.84)
  ATP + 2-Methylpropanoate <=> ADP + 2-Methylpropanoyl phosphate (R04002, EC 2.7.2.14)
  ATP + Myosin heavy chain <=> ADP + Myosin heavy-chain phosphate (R04023, EC 2.7.11.7)
  ATP + 2-Succinylbenzoate + CoA <=> AMP + Diphosphate + 2-Succinylbenzoyl-CoA (R04030, EC 6.2.1.26)
  Photinus luciferin + Oxygen + ATP <=> Oxidized Photinus luciferin + hn + AMP + Diphosphate + CO2 (R04036, EC 1.13.12.7)
  ATP + Imidazole-4-acetate + 5-Phospho-alpha-D-ribose 1-diphosphate + H2O <=> ADP + Orthophosphate + 1-(5-Phosphoribosyl)imidazole-4-acetate + Diphosphate (R04068, EC 6.3.4.8)
  ATP + 1-Alkyl-sn-glycerol <=> ADP + 1-Alkyl-sn-glycero-3-phosphate (R04126, EC 2.7.1.93)
  ATP + 3-Methylcrotonyl-CoA + HCO3- <=> ADP + Orthophosphate + 3-Methylglutaconyl-CoA (R04138, EC 6.4.1.4)
  ATP + 5-Methylthio-D-ribose <=> ADP + S-Methyl-5-thio-D-ribose 1-phosphate (R04143, EC 2.7.1.100)
  ATP + 5-Phosphoribosylamine + Glycine <=> ADP + Orthophosphate + 5'-Phosphoribosylglycinamide (R04144, EC 6.3.4.13)
  ATP + alpha,omega-Dicarboxylic acid + CoA <=> AMP + Diphosphate + omega-Carboxyacyl-CoA (R04157, EC 6.2.1.23)
  ATP + 2-(Formamido)-N1-(5'-phosphoribosyl)acetamidine <=> ADP + Orthophosphate + Aminoimidazole ribotide (R04208, EC 6.3.3.1)
  L-Asparaginyl-tRNA(Asn) + L-Glutamate + Orthophosphate + ADP <=> L-Aspartyl-tRNA(Asn) + L-Glutamine + ATP + H2O (R04212, EC 6.3.5.6)
  ATP + D-4'-Phosphopantothenate + L-Cysteine <=> AMP + Diphosphate + (R)-4'-Phosphopantothenoyl-L-cysteine (R04230, EC 6.3.2.51)
  ATP + Deoxy-5-methylcytidylate <=> ADP + 5-Methyldeoxycytidine diphosphate (R04235, EC 2.7.4.19)
  ATP + THF-polyglutamate(n) + L-Glutamate <=> ADP + Orthophosphate + THF-polyglutamate(n+1) (R04241, EC 6.3.2.17)
  ATP + Deoxynucleoside 5'-phosphate <=> ADP + 2'-Deoxyribonucleoside diphosphate (R04267, EC 2.7.4.13)
  ATP + RNA 3'-terminal-phosphate <=> AMP + Diphosphate + RNA terminal-2',3'-cyclic-phosphate (R04274, EC 6.5.1.4)
  ATP + [Tyrosine-3-monoxygenase] <=> ADP + Phospho-[tyrosine-3-monoxygenase] (R04275, EC 2.7.11.6)
  ATP + [DNA-directed RNA polymerase] <=> ADP + Phospho-[DNA-directed RNA polymerase] (R04358, EC 2.7.11.23)
  ATP + D-Alanine + Alanyl-poly(glycerolphosphate) <=> ADP + Orthophosphate + D-Alanyl-alanyl-poly(glycerolphosphate) (R04369, EC 6.3.2.16)
  ATP + Holo-[carboxylase] + HCO3- <=> ADP + Orthophosphate + Carboxybiotin-carboxyl-carrier protein (R04385, EC 6.3.4.14)
  ATP + Guanidinoethyl methyl phosphate <=> ADP + N'-Phosphoguanidinoethyl methyl phosphate (R04388, EC 2.7.3.7)
  ATP + N-((R)-Pantothenoyl)-L-cysteine <=> ADP + (R)-4'-Phosphopantothenoyl-L-cysteine (R04391, EC 2.7.1.33)
  ATP + [Isocitrate dehydrogenase (NADP+)] <=> ADP + [Isocitrate dehydrogenase (NADP+)] phosphate (R04401, EC 2.7.11.5)
  ATP + Low-density lipoprotein L-serine <=> ADP + Low-density lipoprotein O-phospho-L-serine (R04403, EC 2.7.11.29)
  ATP + 5-(2-Hydroxyethyl)-4-methylthiazole <=> ADP + 4-Methyl-5-(2-phosphooxyethyl)thiazole (R04448, EC 2.7.1.50)
  ATP + Acetate + Holo-[citrate (pro-3S)-lyase] <=> AMP + Diphosphate + Acetyl-[citrate (pro-3S)-lyase] (R04449, EC 6.2.1.22)
  ATP + 5'-Phosphoribosyl-N-formylglycinamide + L-Glutamine + H2O <=> ADP + Orthophosphate + 2-(Formamido)-N1-(5'-phosphoribosyl)acetamidine + L-Glutamate (R04463, EC 6.3.5.3)
  1-Phosphatidyl-1D-myo-inositol 3-phosphate + 2 ATP <=> Phosphatidylinositol-3,4,5-trisphosphate + 2 ADP (R04504)
  ATP + 3alpha,7alpha-Dihydroxy-5beta-cholestanate + CoA <=> AMP + Diphosphate + 3alpha,7alpha-Dihydroxy-5beta-cholestanoyl-CoA (R04507, EC 6.2.1.28, 6.2.1.7)
  ATP + 4-Amino-2-methyl-5-(phosphooxymethyl)pyrimidine <=> ADP + 4-Amino-5-hydroxymethyl-2-methylpyrimidine diphosphate (R04509, EC 2.7.4.7)
  ATP + 1-Phosphatidyl-D-myo-inositol 4,5-bisphosphate <=> ADP + Phosphatidylinositol-3,4,5-trisphosphate (R04545, EC 2.7.1.153)
  ATP + [Hydroxymethylglutaryl-CoA reductase (NADPH)] <=> ADP + [Hydroxymethylglutaryl-CoA reductase (NADPH)] phosphate (R04555, EC 2.7.11.31)
  ATP + Biotin + Apo-[acetyl-CoA:carbon-dioxide ligase (ADP-forming)] <=> AMP + Diphosphate + [Acetyl-CoA:carbon-dioxide ligase (ADP-forming)] (R04562, EC 6.3.4.15)
  ATP + Biotin + Apo-[methylmalonyl-CoA:pyruvate carboxytransferase] <=> AMP + Diphosphate + [Methylmalonyl-CoA:pyruvate carboxytransferase] (R04563, EC 6.3.4.9)
  ATP + UDP-N-acetylmuramoyl-L-alanyl-gamma-D-glutamyl-L-lysine + D-Alanyl-D-alanine <=> ADP + Orthophosphate + UDPMurNAc(oyl-L-Ala-D-gamma-Glu-L-Lys-D-Ala-D-Ala) (R04573, EC 6.3.2.10)
  ATP + 3alpha,7alpha,12alpha-Trihydroxy-5beta-cholestanoate + CoA <=> AMP + Diphosphate + 3alpha,7alpha,12alpha-Trihydroxy-5beta-cholestanoyl-CoA (R04580, EC 6.2.1.7)
  ATP + Biotin + Apo-[propionyl-CoA:carbon-dioxide ligase (ADP-forming)] <=> AMP + Diphosphate + [Propionyl-CoA:carbon-dioxide ligase (ADP-forming)] (R04582, EC 6.3.4.10)
  ATP + Dephospho-[[hydroxymethylglutaryl-CoA reductase (NADPH)]kinase] <=> ADP + [[Hydroxymethylglutaryl-CoA reductase (NADPH)]kinase] (R04589, EC 2.7.11.3)
  ATP + 1-(5-Phospho-D-ribosyl)-5-amino-4-imidazolecarboxylate + L-Aspartate <=> ADP + Orthophosphate + 1-(5'-Phosphoribosyl)-5-amino-4-(N-succinocarboxamide)-imidazole (R04591, EC 6.3.2.6)
  ATP + Biotin + Apo-[3-methylcrotonoyl-CoA:carbon-dioxide ligase (ADP-forming)] <=> AMP + Diphosphate + [3-Methylcrotonoyl-CoA:carbon-dioxide ligase (ADP-forming)] (R04604, EC 6.3.4.11)
  ATP + UDP-N-acetylmuramoyl-L-alanyl-gamma-D-glutamyl-meso-2,6-diaminopimelate + D-Alanyl-D-alanine <=> ADP + Orthophosphate + UDP-N-acetylmuramoyl-L-alanyl-D-glutamyl-6-carboxy-L-lysyl-D-alanyl-D-alanine (R04617, EC 6.3.2.10)
  ATP + Lipid A disaccharide <=> ADP + 2,3,2'3'-Tetrakis(3-hydroxytetradecanoyl)-D-glucosaminyl-1,6-beta-D-glucosamine 1,4'-bisphosphate (R04657, EC 2.7.1.130)
  ATP + Detyrosinated alpha-tubulin + L-Tyrosine <=> alpha-Tubulin + ADP + Orthophosphate (R04730, EC 6.3.2.25)
  ATP + L-Selenomethionine + H2O <=> Orthophosphate + Diphosphate + Se-Adenosylselenomethionine (R04771, EC 2.5.1.6)
  ATP + L-Selenomethionine + tRNA(Met) <=> AMP + Diphosphate + Selenomethionyl-tRNA(Met) (R04773, EC 6.1.1.10)
  ATP + beta-D-Fructose 6-phosphate <=> ADP + beta-D-Fructose 1,6-bisphosphate (R04779, EC 2.7.1.11)
  L-2-Aminoadipate + L-Valine + L-Cysteine + 3 ATP + H2O <=> delta-(L-2-Aminoadipyl)-L-cysteinyl-D-valine + 3 AMP + 3 Diphosphate (R04870, EC 6.3.2.26)
  ATP + Adenylyl selenate <=> ADP + 3'-Phosphoadenylyl selenate (R04928, EC 2.7.1.25)
  ATP + Selenate <=> Diphosphate + Adenylyl selenate (R04929, EC 2.7.7.4)
  ATP + Undecaprenyl-diphospho-N-acetylmuramoyl-(N-acetylglucosamine)-L-alanyl-gamma-D-glutamyl-L-lysyl-D-alanyl-D-alanine + Ammonia <=> ADP + Orthophosphate + Undecaprenyl-diphospho-N-acetylmuramoyl-(N-acetylglucosamine)-L-alanyl-D-isoglutaminyl-L-lysyl-D-alanyl-D-alanine (R05030, EC 6.3.5.13)
  16 ATP + Nitrogen + 8 Reduced ferredoxin + 8 H+ + 16 H2O <=> 16 Orthophosphate + 16 ADP + 8 Oxidized ferredoxin + 2 Ammonia + Hydrogen (R05185, EC 1.18.6.1)
  16 ATP + Nitrogen + 4 Reduced flavodoxin + 16 H2O <=> 16 Orthophosphate + 16 ADP + 4 Oxidized flavodoxin + 2 Ammonia + Hydrogen (R05186, EC 1.19.6.1)
  n ATP + Calmodulin + n Ubiquitin <=> n AMP + n Diphosphate + (Ubiquitin)n-calmodulin (R05193)
  n-1 ATP + (6R)-10-Formyltetrahydropteroyldiglutamate + n-1 L-Glutamate <=> n-1 ADP + n-1 Orthophosphate + 10-Formyltetrahydrofolylpolyglutamate (R05197, EC 6.3.2.17)
  Phytic acid + ADP <=> 1D-myo-Inositol 1,3,4,5,6-pentakisphosphate + ATP (R05202, EC 2.7.1.158)
  Cob(I)yrinate a,c diamide + ATP <=> Adenosyl cobyrinate a,c diamide + Triphosphate (R05220, EC 2.5.1.17)
  Adenosyl cobinamide + ATP <=> Adenosyl cobinamide phosphate + ADP (R05221, EC 2.7.1.156)
  Hydrogenobyrinate + 2 L-Glutamine + 2 ATP + 2 H2O <=> Hydrogenobyrinate a,c diamide + 2 Orthophosphate + 2 L-Glutamate + 2 ADP (R05224, EC 6.3.5.9)
  Adenosyl cobyrinate a,c diamide + 4 L-Glutamine + 4 ATP + 4 H2O <=> Adenosyl cobyrinate hexaamide + 4 L-Glutamate + 4 Orthophosphate + 4 ADP (R05225, EC 6.3.5.10)
  Hydrogenobyrinate a,c diamide + Cobalt ion + ATP + H2O <=> Cob(II)yrinate a,c diamide + Orthophosphate + ADP + H+ (R05227, EC 6.6.1.2)
  CoA + ATP + 2,4-Dichlorobenzoate <=> Diphosphate + 2,4-Dichlorobenzoyl-CoA + AMP (R05451, EC 6.2.1.-)
  3-Oxo-3-phenylpropanoate + CoA + ATP <=> Diphosphate + Benzoylacetyl-CoA + AMP (R05452, EC 6.2.1.-)
  2 ATP + Acetophenone + HCO3- + H2O + H+ <=> 2 ADP + 2 Orthophosphate + 3-Oxo-3-phenylpropanoate (R05453, EC 6.4.1.8)
  L-N2-(2-Carboxyethyl)arginine + ATP <=> Deoxyguanidinoproclavaminic acid + AMP + Diphosphate (R05467, EC 6.3.3.4)
  Acetylene + Reduced ferredoxin + 2 H+ + ATP + H2O <=> Ethylene + Oxidized ferredoxin + ADP + Orthophosphate (R05496, EC 1.18.6.1)
  3-(2-Hydroxyphenyl)propanoate + ATP + CoA + FAD + NAD+ <=> Salicylate + AMP + Diphosphate + FADH2 + Acetyl-CoA + NADH + H+ (R05537)
  tRNA(Asp) + L-Aspartate + ATP <=> L-Aspartyl-tRNA(Asp) + Diphosphate + AMP (R05577, EC 6.1.1.12, 6.1.1.23)
  tRNA(Glu) + L-Glutamate + ATP <=> L-Glutamyl-tRNA(Glu) + Diphosphate + AMP (R05578, EC 6.1.1.17, 6.1.1.24)
  Cyclohexane-1-carboxylate + CoA + ATP <=> Cyclohexane-1-carbonyl-CoA + AMP + Diphosphate (R05620, EC 6.2.1.-)
  Phenol + ATP + H2O <=> Phenolic phosphate + AMP + Orthophosphate (R05625, EC 2.7.1.238, 2.7.9.-)
  ATP + di-trans,poly-cis-Undecaprenol <=> ADP + di-trans,poly-cis-Undecaprenyl phosphate (R05626, EC 2.7.1.66)
  4-(Cytidine 5'-diphospho)-2-C-methyl-D-erythritol + ATP <=> 2-Phospho-4-(cytidine 5'-diphospho)-2-C-methyl-D-erythritol + ADP (R05634, EC 2.7.1.148)
  ATP + D-glycero-beta-D-manno-Heptose 1-phosphate <=> Diphosphate + ADP-D-glycero-beta-D-manno-heptose (R05644, EC 2.7.7.70)
  ATP + D-glycero-beta-D-manno-Heptose 7-phosphate <=> ADP + D-glycero-beta-D-manno-Heptose 1,7-bisphosphate (R05646, EC 2.7.1.167)
  2-Deoxy-5-keto-D-gluconic acid + ATP <=> 2-Deoxy-5-keto-D-gluconic acid 6-phosphate + ADP (R05661, EC 2.7.1.92)
  ATP + NAD+ <=> 3'-Keto-3'-deoxy-ATP + NADH + H+ (R05668, EC 1.-.-.-)
  Acetone + HCO3- + 2 ATP + 3 H2O <=> Acetoacetate + 2 AMP + 4 Orthophosphate (R05735, EC 6.4.1.6)
  Ferulate + CoA + ATP <=> Feruloyl-CoA + Products of ATP breakdown (R05744, EC 6.2.1.34)
  ATP + 1-Phosphatidyl-1D-myo-inositol 4-phosphate <=> ADP + 1-Phosphatidyl-1D-myo-inositol 3,4-bisphosphate (R05795, EC 2.7.1.154)
  ATP + Phytic acid <=> ADP + 1-Diphosinositol pentakisphosphate (R05799, EC 2.7.4.24)
  ATP + D-myo-Inositol 1,4,5-trisphosphate <=> ADP + 1D-myo-Inositol 1,4,5,6-tetrakisphosphate (R05800, EC 2.7.1.151)
  ATP + 1D-myo-Inositol 1,4,5,6-tetrakisphosphate <=> ADP + 1D-myo-Inositol 1,3,4,5,6-pentakisphosphate (R05801, EC 2.7.1.151)
  ATP + 1-Phosphatidyl-1D-myo-inositol 3-phosphate <=> ADP + 1-Phosphatidyl-1D-myo-inositol 3,5-bisphosphate (R05802, EC 2.7.1.150)
  ATP + 1-Phosphatidyl-1D-myo-inositol 5-phosphate <=> ADP + 1-Phosphatidyl-D-myo-inositol 4,5-bisphosphate (R05803, EC 2.7.1.149)
  ATP + Deoxynucleoside <=> ADP + Deoxynucleoside 5'-phosphate (R05806, EC 2.7.1.145)
  Cobyrinate + 2 L-Glutamine + 2 ATP + 2 H2O <=> Cob(II)yrinate a,c diamide + 2 L-Glutamate + 2 ADP + 2 Orthophosphate (R05815, EC 6.3.5.11)
  ATP + Cellobiose <=> ADP + G10518 (R06176, EC 2.7.1.85)
  Chlorophyllide + Oxidized ferredoxin + 2 ADP + 2 Orthophosphate <=> Protochlorophyllide + Reduced ferredoxin + 2 ATP + 2 H2O (R06282, EC 1.3.7.7)
  Perillic acid + CoA + ATP <=> Perillyl-CoA + H2O + ADP + Orthophosphate (R06367, EC 6.2.1.-)
  Perillic acid + CoA + ATP <=> Perillyl-CoA + H2O + AMP + Diphosphate (R06368, EC 6.2.1.-)
  (3R)-3-Isopropenyl-6-oxoheptanoate + CoA + ATP <=> (3R)-3-Isopropenyl-6-oxoheptanoyl-CoA + H2O + ADP + Orthophosphate (R06396, EC 6.2.1.-)
  cis-2-Methyl-5-isopropylhexa-2,5-dienoic acid + ATP + CoA <=> cis-2-Methyl-5-isopropylhexa-2,5-dienoyl-CoA + AMP + Diphosphate (R06409, EC 6.2.1.-)
  trans-2-Methyl-5-isopropylhexa-2,5-dienoic acid + ATP + CoA <=> trans-2-Methyl-5-isopropylhexa-2,5-dienoyl-CoA + AMP + Diphosphate (R06410, EC 6.2.1.-)
  (3R)-3-Isopropenyl-6-oxoheptanoate + CoA + ATP <=> (3R)-3-Isopropenyl-6-oxoheptanoyl-CoA + H2O + AMP + Diphosphate (R06515, EC 6.2.1.-)
  Adenosyl cobyrinate hexaamide + D-1-Aminopropan-2-ol O-phosphate + ATP <=> Adenosyl cobinamide phosphate + ADP + Orthophosphate (R06529, EC 6.3.1.10)
  L-Threonine + ATP <=> L-Threonine O-3-phosphate + ADP (R06531, EC 2.7.1.177)
  5-Hydroxyferulic acid + CoA + ATP <=> 5-Hydroxyferuloyl-CoA + AMP + Diphosphate (R06583, EC 6.2.1.12)
  ATP + Kanosamine <=> ADP + Kanosamine 6-phosphate (R06588, EC 2.7.1.179)
  Pseudoecgonine + ATP + CoA <=> Pseudoecgonyl-CoA + AMP (R06731, EC 6.2.1.-)
  L-Proline + Peptidyl-carrier protein + ATP <=> L-Prolyl-[pcp] + AMP + Diphosphate (R06746, EC 6.2.1.53)
  L-Tyrosine + Peptidyl-carrier protein + ATP <=> L-Tyrosyl-[pcp] + AMP + Diphosphate (R06751)
  3-Methylpyrrole-2,4-dicarboxylic acid + 3-Amino-4,7-dihydroxycoumarin + ATP <=> 5-[[(4,7-Dihydroxy-2-oxo-2H-1-benzopyran-3-yl)amino]carbonyl]-4-methyl-1H-pyrrole-3-carboxylate + AMP + Diphosphate (R06777)
  5-[[(4,7-Dihydroxy-2-oxo-2H-1-benzopyran-3-yl)amino]carbonyl]-4-methyl-1H-pyrrole-3-carboxylate + 3-Amino-4,7-dihydroxycoumarin + ATP + 2 S-Adenosyl-L-methionine <=> Coumermic acid + AMP + Diphosphate + 2 S-Adenosyl-L-homocysteine (R06778)
  D-Ribose 1,5-bisphosphate + ATP <=> 5-Phospho-alpha-D-ribose 1-diphosphate + ADP (R06836, EC 2.7.4.23)
  Adipate + CoA + ATP <=> Adipyl-CoA + AMP + Diphosphate (R06944, EC 6.2.1.-)
  Formate + ATP + 5'-Phosphoribosylglycinamide <=> ADP + Orthophosphate + 5'-Phosphoribosyl-N-formylglycinamide (R06974, EC 6.3.1.21)
  Formate + ATP + 1-(5'-Phosphoribosyl)-5-amino-4-imidazolecarboxamide <=> ADP + Orthophosphate + 1-(5'-Phosphoribosyl)-5-formamido-4-imidazolecarboxamide (R06975, EC 6.3.4.23)
  ATP + Lombricine <=> ADP + N-Phospholombricine (R06976, EC 2.7.3.5)
  3-Dehydro-L-gulonate + ATP <=> 3-Dehydro-L-gulonate 6-phosphate + ADP (R07127, EC 2.7.1.53)
  ATP + Cobinamide <=> Triphosphate + Adenosyl cobinamide (R07268, EC 2.5.1.17)
  ATP + myo-Inositol <=> ADP + 1D-myo-Inositol 3-phosphate (R07279, EC 2.7.1.64)
  ATP + Adenosyl cobyrinate hexaamide + (R)-1-Aminopropan-2-ol <=> ADP + Orthophosphate + Adenosyl cobinamide (R07302, EC 6.3.1.10)
  ATP + Acid + Acyl-carrier protein <=> AMP + Diphosphate + Acyl-[acyl-carrier protein] (R07325, EC 6.2.1.-)
  ATP + Aminoimidazole ribotide + HCO3- <=> ADP + Orthophosphate + 5-Carboxyamino-1-(5-phospho-D-ribosyl)imidazole (R07404, EC 6.3.4.18)
  ATP + L-Glutamate + Putrescine <=> ADP + Orthophosphate + gamma-L-Glutamylputrescine (R07414, EC 6.3.1.11)
  ATP + N-Methylanthranilate + CoA <=> AMP + Diphosphate + N-Methylanthraniloyl-CoA (R07416, EC 6.2.1.32)
  Sulfur-carrier protein + ATP <=> Adenylyl-[sulfur-carrier protein] + Diphosphate (R07459, EC 2.7.7.73, 2.7.7.80)
  ATP + RNA(n) + RNA(m) <=> AMP + Diphosphate + RNA(n+m) (R07640, EC 6.5.1.3)
  2 ATP + HCO3- + Ammonia <=> 2 ADP + Orthophosphate + Carbamoyl phosphate (R07641, EC 6.3.5.5)
  ATP + L-Amino acid + L-Amino acid <=> ADP + Orthophosphate + L-Aminoacyl-L-amino acid (R07642)
  ATP + L-Glutamate + Histamine <=> Products of ATP breakdown + N(alpha)-gamma-L-Glutamylhistamine (R07643, EC 6.3.2.18)
  6 ATP + 3 2,3-Dihydroxybenzoate + 3 L-Serine <=> Enterochelin + 6 AMP + 6 Diphosphate (R07644, EC 6.3.2.14)
  ATP + L-Lysine + tRNA(Pyl) <=> AMP + Diphosphate + L-Lysyl-tRNA(Pyl) (R07646)
  ATP + (R)-Lipoate <=> Diphosphate + Lipoyl-AMP (R07770, EC 6.3.1.20)
  Cyclopropanecarboxylate + CoA + ATP <=> Cyclopropanecarboxyl-CoA + ADP + Orthophosphate (R07828, EC 6.2.1.-)
  ATP + (9S,13S,15Z)-12-Oxo-10,11-dihydrophyto-15-enoate + CoA <=> AMP + Diphosphate + OPC8-CoA (R07887, EC 6.2.1.-)
  Dimethylallyl diphosphate + ATP <=> Isopentenyladenosine-5'-triphosphate + Diphosphate (R08051, EC 2.5.1.112)
  Citronellate + CoA + ATP <=> Citronellyl-CoA + AMP + Diphosphate (R08088, EC 6.2.1.-)
  4-Fluorobenzoate + CoA + ATP <=> 4-Fluorobenzoyl-CoA + AMP + Diphosphate (R08117, EC 6.2.1.33)
  Fructoselysine + ATP <=> Fructoselysine 6-phosphate + ADP (R08124, EC 2.7.1.218)
  (10S)-Juvenile hormone III diol + ATP <=> (10S)-Juvenile hormone III diol phosphate + ADP (R08154)
  ATP + 2-Oxoglutarate + HCO3- <=> ADP + Orthophosphate + Oxalosuccinate (R08201, EC 6.4.1.7)
  7-Mercaptoheptanoylthreonine + ATP <=> Coenzyme B + ADP (R08217, EC 2.7.1.-)
  ATP + L-Serine + tRNA(Sec) <=> AMP + Diphosphate + L-Seryl-tRNA(Sec) (R08218, EC 6.1.1.11)
  L-Seryl-tRNA(Sec) + ATP <=> O-Phosphoseryl-tRNA(Sec) + ADP (R08223, EC 2.7.1.164)
  5-Fluorouridine + ATP <=> 5-Fluorouridine monophosphate + ADP (R08232, EC 2.7.1.48)
  5-Fluorodeoxyuridine + ATP <=> 5-Fluorodeoxyuridine monophosphate + ADP (R08233, EC 2.7.1.21)
  6-Thioinosine-5'-monophosphate + ATP <=> 6-Mercaptopurine ribonucleoside 5'-diphosphate + ADP (R08241, EC 2.7.4.-)
  6-Mercaptopurine ribonucleoside 5'-diphosphate + ATP <=> 6-Mercaptopurine ribonucleoside triphosphate + ADP (R08242, EC 2.7.4.-)
  6-Thioxanthine 5'-monophosphate + ATP + L-Glutamine + H2O <=> 6-Thioguanosine monophosphate + AMP + Diphosphate + L-Glutamate (R08244, EC 6.3.5.2)
  7-Mercaptoheptanoic acid + L-Threonine + ATP <=> 7-Mercaptoheptanoylthreonine + ADP + Orthophosphate (R08323)
  ATP + Glutathione + Spermine <=> ADP + Orthophosphate + Glutathionylspermine (R08352, EC 6.3.1.9)
  ATP + Glutathione + Glutathionylspermine <=> ADP + Orthophosphate + Bis(glutathionyl)spermine (R08353, EC 6.3.1.9)
  ATP + Glutathione + Aminopropylcadaverine <=> ADP + Orthophosphate + Glutathionylaminopropylcadaverine (R08354, EC 6.3.1.9)
  ATP + Glutathione + Glutathionylaminopropylcadaverine <=> ADP + Orthophosphate + Homotrypanothione (R08355, EC 6.3.1.9)
  ATP + Psilocin <=> ADP + Psilocybin (R08480, EC 2.7.1.222)
  D-Glycerate + ATP <=> 2-Phospho-D-glycerate + ADP (R08572, EC 2.7.1.165)
  O-Phospho-L-serine + tRNA(Cys) + ATP <=> O-Phosphoseryl-tRNA(Cys) + Diphosphate + AMP (R08576, EC 6.1.1.27)
  ATP + L-Pyrrolysine + tRNA(Pyl) <=> AMP + Diphosphate + L-Pyrrolysyl-tRNA(Pyl) (R08578, EC 6.1.1.26)
  tRNA uridine + [Enzyme]-S-sulfanylcysteine + ATP <=> tRNA containing 2-thiouridine + [Enzyme]-cysteine + AMP + Diphosphate (R08700, EC 2.8.1.13)
  3alpha,7alpha,12alpha-Trihydroxy-5beta-cholestanoate + ATP + CoA <=> (25R)-3alpha,7alpha,12alpha-Trihydroxy-5beta-cholestan-26-oyl-CoA + AMP + Diphosphate (R08733, EC 6.2.1.7)
  3alpha,7alpha-Dihydroxy-5beta-cholestanate + ATP + CoA <=> (25R)-3alpha,7alpha-Dihydroxy-5beta-cholestanoyl-CoA + AMP + Diphosphate (R08738, EC 6.2.1.7)
  Chenodeoxycholoyl-CoA + AMP + Diphosphate <=> Chenodeoxycholate + CoA + ATP (R08743, EC 6.2.1.7)
  ATP + 1D-1-Guanidino-3-amino-1,3-dideoxy-scyllo-inositol <=> ADP + N1-Amidinostreptamine 6-phosphate (R08844, EC 2.7.1.-)
  Undecaprenyl-diphospho-N-acetylmuramoyl-(N-acetylglucosamine)-L-alanyl-gamma-D-glutamyl-L-lysyl-D-alanyl-D-alanine + L-Glutamine + ATP + H2O <=> Undecaprenyl-diphospho-N-acetylmuramoyl-(N-acetylglucosamine)-L-alanyl-D-isoglutaminyl-L-lysyl-D-alanyl-D-alanine + L-Glutamate + ADP + Orthophosphate (R08855, EC 6.3.5.-)
  N-Acetyldemethylphosphinothricin + 2 L-Alanine + 3 ATP + H2O <=> N-Acetyldemethylphosphinothricin tripeptide + 3 AMP + 3 Diphosphate (R08872)
  ATP + L-Glutamate + Acyl-carrier protein <=> ADP + Orthophosphate + gamma-L-Glutamyl-[acp] (R08905, EC 6.2.1.39)
  ATP + L-Glutamate + 4-Aminobutyryl-[acp] <=> ADP + Orthophosphate + 4-(gamma-L-Glutamylamino)butanoyl-[acp] (R08906, EC 6.2.1.39)
  ATP + HCO3- + Butanoyl-CoA + H+ <=> ADP + Orthophosphate + (2S)-Ethylmalonyl-CoA (R08924, EC 6.4.1.3)
  ATP + N-Acetyl-D-hexosamine <=> ADP + N-Acetyl-alpha-D-hexosamine 1-phosphate (R08962, EC 2.7.1.162)
  ATP + 5-PP-InsP5 <=> ADP + 1D-myo-Inositol 1,5-bis(diphosphate) 2,3,4,6-tetrakisphosphate (R08964, EC 2.7.4.24)
  N-Acetyl-D-galactosamine + ATP <=> N-Acetyl-alpha-D-galactosamine 1-phosphate + ADP (R08967, EC 2.7.1.157, 2.7.1.162)
  N-Acetyl-D-glucosamine + ATP <=> N-Acetyl-alpha-D-glucosamine 1-phosphate + ADP (R08968, EC 2.7.1.162, 2.7.1.-)
  ATP + Gentamicin A <=> Diphosphate + 2''-Adenylylgentamicin A (R09047, EC 2.7.7.46)
  Chlorophyllide + 2 Reduced ferredoxin + ATP + H2O + 2 H+ <=> 3-Vinylbacteriochlorophyllide a + 2 Oxidized ferredoxin + ADP + Orthophosphate (R09053, EC 1.3.7.15)
  3-Hydroxyethylchlorophyllide a + 2 Reduced ferredoxin + ATP + H2O + 2 H+ <=> 3-Hydroxyethylbacteriochlorophyllide a + 2 Oxidized ferredoxin + ADP + Orthophosphate (R09060, EC 1.3.7.15)
  ATP + Phytic acid <=> ADP + 5-PP-InsP5 (R09087, EC 2.7.4.21)
  ATP + Malonyl-CoA + L-Glutamine + H2O <=> AMP + Diphosphate + Malonamoyl-CoA + L-Glutamate (R09195, EC 6.3.5.-)
  4-Hydroxybutanoic acid + ATP + CoA <=> 4-Hydroxybutyryl-CoA + AMP + Diphosphate (R09279, EC 6.2.1.40)
  3-Hydroxypropionyl-CoA + Diphosphate + AMP <=> 3-Hydroxypropanoate + CoA + ATP (R09286, EC 6.2.1.36)
  ATP + (R)-Pantoate <=> ADP + (R)-4-Phosphopantoate (R09378, EC 2.7.1.169)
  ATP + (R)-4-Phosphopantoate + beta-Alanine <=> AMP + Diphosphate + D-4'-Phosphopantothenate (R09379, EC 6.3.2.36)
  tRNA precursor + 2 CTP + ATP <=> tRNA with a 3' CCA end + 3 Diphosphate (R09382, EC 2.7.7.72)
  tRNA with a 3' CC end + ATP <=> tRNA with a 3' CCA end + Diphosphate (R09386, EC 2.7.7.72)
  ATP + Coenzyme F420 + L-Glutamate <=> ADP + Coenzyme F420-3 + Orthophosphate (R09401, EC 6.3.2.32)
  ATP + Acetate + Acyl-carrier protein <=> AMP + Diphosphate + Acetyl-[acyl-carrier protein] (R09475, EC 6.2.1.35)
  D-Alanine + (R)-Lactate + ATP <=> D-Alanyl-(R)-lactate + ADP + Orthophosphate (R09588, EC 6.1.2.1)
  ATP + 3-Hydroxybenzoate + CoA <=> AMP + Diphosphate + 3-Hydroxybenzoyl-CoA (R09589, EC 6.2.1.37)
  ATP + D-Aspartate + [beta-GlcNAc-(1->4)-Mur2Ac(oyl-L-Ala-gamma-D-Glu-L-Lys-D-Ala-D-Ala)]n <=> [beta-GlcNAc-(1->4)-Mur2Ac(oyl-L-Ala-gamma-D-Glu-6-N-(beta-D-Asp)-L-Lys-D-Ala-D-Ala)]n + ADP + Orthophosphate (R09590, EC 6.3.1.12)
  1-O-(2-Amino-2-deoxy-alpha-D-glucopyranosyl)-1D-myo-inositol + L-Cysteine + ATP <=> 1-O-[2-(L-Cysteinamido)-2-deoxy-alpha-D-glucopyranosyl]-1D-myo-inositol + AMP + Diphosphate (R09591, EC 6.3.1.13)
  ATP + [L-Asp(4-L-Arg)]n + L-Aspartate <=> ADP + Orthophosphate + [L-Asp(4-L-Arg)]n-L-Asp (R09592, EC 6.3.2.29)
  ATP + [L-Asp(4-L-Arg)]n-L-Asp + L-Arginine <=> ADP + Orthophosphate + [L-Asp(4-L-Arg)]n+1 (R09593, EC 6.3.2.30)
  ATP + 5,6,7,8-Tetrahydromethanopterin + L-Glutamate <=> ADP + Orthophosphate + Tetrahydrosarcinapterin (R09594, EC 6.3.2.33)
  D-Alanine + D-Serine + ATP <=> D-Alanyl-D-serine + ADP + Orthophosphate (R09595, EC 6.3.2.35)
  ATP + UDP-N-acetylmuramoyl-L-alanyl-D-glutamate + D-Lysine <=> ADP + Orthophosphate + N6-(UDP-N-acetyl-alpha-D-muramoyl-L-alanyl-gamma-D-glutamyl)-D-lysine (R09596, EC 6.3.2.37)
  [tRNA(Ile2)]-cytidine34 + L-Lysine + ATP <=> [tRNA(Ile2)]-lysidine34 + AMP + Diphosphate + H2O (R09597, EC 6.3.4.19)
  Cobyrinate + L-Glutamine + ATP + H2O <=> Cobyrinate c-monamide + L-Glutamate + ADP + Orthophosphate (R09598, EC 6.3.5.11)
  Cobyrinate c-monamide + L-Glutamine + ATP + H2O <=> Cob(II)yrinate a,c diamide + L-Glutamate + ADP + Orthophosphate (R09599, EC 6.3.5.11)
  ATP + 1,6-Anhydro-N-acetyl-beta-muramate + H2O <=> ADP + N-Acetyl-beta-muramate 6-phosphate (R09640, EC 2.7.1.170)
  ATP + Dephospho-CoA <=> 2'-(5-Triphosphoribosyl)-3'-dephospho-CoA + Adenine (R09675, EC 2.4.2.52)
  ATP + Molybdopterin <=> Diphosphate + Adenylated molybdopterin (R09726, EC 2.7.7.75)
  ATP + Hygromycin B <=> ADP + 4-O-Phosphohygromycin B (R09729, EC 2.7.1.163)
  3-Deoxy-D-manno-octulosonyl-lipid IV(A) + ATP <=> 4-O-Phospho-alpha-Kdo-(2->6)-lipid IVA + ADP (R09767, EC 2.7.1.166)
  D-glycero-alpha-D-manno-Heptose 7-phosphate + ATP <=> D-glycero-alpha-D-manno-Heptose 1,7-bisphosphate + ADP (R09770, EC 2.7.1.168)
  L-2-Aminoadipate + alpha-Aminoadipate carrier protein LysW + ATP <=> LysW-gamma-L-alpha-aminoadipate + ADP + Orthophosphate (R09775, EC 6.3.2.43)
  LysW-gamma-L-alpha-aminoadipate + ATP <=> LysW-gamma-L-alpha-aminoadipyl 6-phosphate + ADP (R09776, EC 2.7.2.17)
  P1,P6-Bis(5'-adenosyl)hexaphosphate + H2O <=> 2 ATP (R09879, EC 3.6.1.61)
  Bis(5'-adenosyl) pentaphosphate + H2O <=> ATP + ADP (R09880, EC 3.6.1.61)
  ATP + Maltose <=> ADP + alpha-Maltose 1-phosphate (R09945, EC 2.7.1.175)
  ATP + UDP-N-acetyl-alpha-D-glucosamine <=> ADP + UDP-N-acetyl-alpha-D-glucosamine 3'-phosphate (R09946, EC 2.7.1.176)
  2 ATP + Ammonia + 7-Carboxy-7-carbaguanine <=> 2 AMP + 2 Diphosphate + 7-Cyano-7-carbaguanine (R09978, EC 6.3.4.20)
  [(1R)-2,2,3-Trimethyl-5-oxocyclopent-3-enyl]acetate + ATP + CoA <=> AMP + Diphosphate + [(1R)-2,2,3-Trimethyl-5-oxocyclopent-3-enyl]acetyl-CoA (R10003, EC 6.2.1.38)
  L-Lysine + (2R,3R)-3-Methylornithine + ATP <=> (2R,3R)-3-Methylornithinyl-N6-lysine + Products of ATP breakdown (R10011, EC 6.3.2.59, 6.3.2.-)
  2 ATP + D-myo-Inositol 1,4,5-trisphosphate <=> 2 ADP + 1D-myo-Inositol 1,3,4,5,6-pentakisphosphate (R10065, EC 2.7.1.151)
  Citrate + N6-Acetyl-N6-hydroxy-L-lysine + ATP <=> N2-Citryl-N6-acetyl-N6-hydroxy-L-lysine + AMP + Diphosphate (R10090, EC 6.3.2.38)
  N2-Citryl-N6-acetyl-N6-hydroxy-L-lysine + N6-Acetyl-N6-hydroxy-L-lysine + ATP <=> Aerobactin + AMP + Diphosphate (R10091, EC 6.3.2.39)
  ATP + Isopentenyl phosphate <=> ADP + Isopentenyl diphosphate (R10093, EC 2.7.4.26)
  ATP + Methylphosphonate <=> alpha-D-Ribose 1-methylphosphonate 5-triphosphate + Adenine (R10185, EC 2.7.8.37)
  ATP + (6S)-6beta-Hydroxy-1,4,5,6-tetrahydronicotinamide-adenine dinucleotide phosphate <=> ADP + Orthophosphate + NADPH (R10288, EC 4.2.1.93)
  2 ATP <=> 2 Diphosphate + Cyclic di-3',5'-adenylate (R10342, EC 2.7.7.85)
  ATP + 3-Dimethylallyl-4-hydroxybenzoate + 3-Amino-4,7-dihydroxycoumarin <=> AMP + Diphosphate + 8-Demethylnovobiocic acid (R10453, EC 6.3.1.15)
  ATP + GTP <=> 2 Diphosphate + Cyclic GMP-AMP (R10462, EC 2.7.7.86)
  L-Threonine + ATP + HCO3- + H+ <=> L-Threonylcarbamoyladenylate + Diphosphate + H2O (R10463, EC 2.7.7.87)
  O-Ureido-D-serine + ATP + H2O <=> Cycloserine + CO2 + Ammonia + ADP + Orthophosphate (R10470, EC 6.3.3.5)
  2 ATP + S-Adenosyl-L-methionine + Anthranilate + L-Phenylalanine <=> Cyclopeptine + 2 AMP + 2 Diphosphate + S-Adenosyl-L-homocysteine (R10495, EC 6.3.2.40)
  ATP + Agmatine + [tRNA(Ile2)]-cytidine34 + H2O <=> [tRNA(Ile2)]-2-agmatinylcytidine34 + AMP + 2 Orthophosphate (R10496, EC 6.3.4.22)
  ATP + H2O + Tungstate <=> ADP + Orthophosphate + Tungstate (R10531, EC 7.3.2.6)
  Carbamoyl phosphate + ATP + H2O <=> Diphosphate + O-Carbamoyladenylate + Orthophosphate (R10541, EC 6.1.2.2)
  ATP + 1-Diphosinositol pentakisphosphate <=> ADP + 1D-myo-Inositol 1,5-bis(diphosphate) 2,3,4,6-tetrakisphosphate (R10548, EC 2.7.4.21)
  ATP + (2S,5S)-trans-Carboxymethylproline <=> AMP + Diphosphate + (3S,5S)-Carbapenam-3-carboxylic acid (R10556, EC 6.3.3.6)
  (R)-5-Phosphomevalonate + ATP <=> Isopentenyl phosphate + ADP + Orthophosphate + CO2 (R10561, EC 4.1.1.99)
  ATP + alpha-D-Man-(1->2)-alpha-D-Man-(1->2)-[alpha-D-Man-(1->3)-alpha-D-Man-(1->3)-alpha-D-Man-(1->2)-alpha-D-Man-(1->2)]n-alpha-D-Man-(1->3)-alpha-D-Man-(1->3)-alpha-D-Man-(1->3)-alpha-D-GlcNAc-diphospho-ditrans,octacis-undecaprenol <=> ADP + 3-O-Phospho-alpha-D-Man-(1->2)-alpha-D-Man-(1->2)-[alpha-D-Man-(1->3)-alpha-D-Man-(1->3)-alpha-D-Man-(1->2)-alpha-D-Man-(1->2)]n-alpha-D-Man-(1->3)-alpha-D-Man-(1->3)-alpha-D-Man-(1->3)-alpha-D-GlcNAc-diphospho-ditrans,octacis-undecaprenol (R10657, EC 2.7.1.181)
  L-Tryptophan + L-Proline + 2 ATP <=> Brevianamide F + 2 AMP + 2 Diphosphate (R10661)
  ATP + Citrate + L-Glutamate <=> ADP + Orthophosphate + beta-Citryl-L-glutamate (R10677, EC 6.3.1.17)
  ATP + N-Acetyl-L-aspartate + L-Glutamate <=> ADP + Orthophosphate + N-Acetylaspartylglutamate (R10678, EC 6.3.2.41, 6.3.2.42)
  2 ATP + N-Acetyl-L-aspartate + 2 L-Glutamate <=> 2 ADP + 2 Orthophosphate + N-Acetylaspartylglutamylglutamate (R10679, EC 6.3.2.42)
  ATP + N-Acetylaspartylglutamate + L-Glutamate <=> ADP + Orthophosphate + N-Acetylaspartylglutamylglutamate (R10693, EC 6.3.2.42)
  4-Hydroxybutanoic acid + ATP + CoA <=> 4-Hydroxybutyryl-CoA + ADP + Orthophosphate (R10758, EC 6.2.1.56)
  Tobramycin + Carbamoyl phosphate + ATP + H2O <=> Nebramycin 5' + AMP + Diphosphate + Orthophosphate (R10767, EC 6.1.2.2)
  Kanamycin A + Carbamoyl phosphate + ATP + H2O <=> 6''-O-Carbamoylkanamycin A + AMP + Diphosphate + Orthophosphate (R10768, EC 6.1.2.2)
